A KEGG organism pathway
Organism: Homo sapiens (human) (Eukaryotes > Animals > Mammals > Primates)

Genes
CDK7 (1022): cyclin dependent kinase 7 [K02202; EC 2.7.11.22, 2.7.11.23]
TAF6L (10629): TATA-box binding protein associated factor 6 like [K03131]
GTF2A1L (11036): general transcription factor IIA subunit 1 like [K03122]
TAF8 (129685): TATA-box binding protein associated factor 8 [K14649]
TAF1L (138474): TATA-box binding protein associated factor 1 like [K03125; EC 2.3.1.48, 2.7.11.1]
ERCC2 (2068): ERCC excision repair 2, TFIIH core complex helicase subunit [K10844; EC 5.6.2.3]
ERCC3 (2071): ERCC excision repair 3, TFIIH core complex helicase subunit [K10843; EC 5.6.2.4]
TAF5L (27097): TATA-box binding protein associated factor 5 like [K03130]
GTF2A1 (2957): general transcription factor IIA subunit 1 [K03122]
GTF2A2 (2958): general transcription factor IIA subunit 2 [K03123]
GTF2B (2959): general transcription factor IIB [K03124]
GTF2E1 (2960): general transcription factor IIE subunit 1 [K03136]
GTF2E2 (2961): general transcription factor IIE subunit 2 [K03137]
GTF2F1 (2962): general transcription factor IIF subunit 1 [K03138]
GTF2F2 (2963): general transcription factor IIF subunit 2 [K03139; EC 5.6.2.-]
GTF2H1 (2965): general transcription factor IIH subunit 1 [K03141]
GTF2H2 (2966): general transcription factor IIH subunit 2 [K03142]
GTF2H3 (2967): general transcription factor IIH subunit 3 [K03143]
GTF2H4 (2968): general transcription factor IIH subunit 4 [K03144]
GTF2I (2969): general transcription factor IIi [K03121]
TBPL2 (387332): TATA-box binding protein like 2 [K03120]
GTF2H5 (404672): general transcription factor IIH subunit 5 [K10845]
MNAT1 (4331): MNAT1 component of CDK activating kinase [K10842]
TAF9B (51616): TATA-box binding protein associated factor 9b [K03133]
TAF7L (54457): TATA-box binding protein associated factor 7 like [K03132]
TAF1 (6872): TATA-box binding protein associated factor 1 [K03125; EC 2.3.1.48, 2.7.11.1]
TAF2 (6873): TATA-box binding protein associated factor 2 [K03128]
TAF4 (6874): TATA-box binding protein associated factor 4 [K03129]
TAF4B (6875): TATA-box binding protein associated factor 4b [K03129]
TAF5 (6877): TATA-box binding protein associated factor 5 [K03130]
TAF6 (6878): TATA-box binding protein associated factor 6 [K03131]
TAF7 (6879): TATA-box binding protein associated factor 7 [K03132]
TAF9 (6880): TATA-box binding protein associated factor 9 [K14535]
TAF10 (6881): TATA-box binding protein associated factor 10 [K03134]
TAF11 (6882): TATA-box binding protein associated factor 11 [K03135]
TAF12 (6883): TATA-box binding protein associated factor 12 [K03126]
TAF13 (6884): TATA-box binding protein associated factor 13 [K03127]
TBP (6908): TATA-box binding protein [K03120]
GTF2H2C (728340): GTF2H2 family member C [K03142]
GTF2H2C_2 (730394): GTF2H2 family member C, copy 2 [K03142]
TAF15 (8148): TATA-box binding protein associated factor 15 [K14651]
TAF3 (83860): TATA-box binding protein associated factor 3 [K14650]
CCNH (902): cyclin H [K06634]
TBPL1 (9519): TATA-box binding protein like 1 [K03120]

The pathway described above: Basal transcription factors - Homo sapiens (human)
KEGG pathway hsa03022
Class: Genetic Information Processing > Transcription

Related pathways
RNA polymerase; Nucleotide excision repair

References
Thomas MC and Chiang CM. The general transcription machinery and general cofactors. Crit Rev Biochem Mol Biol 41:105-78 (2006) doi:10.1080/10409230600648736
Martinez E. Multi-protein complexes in eukaryotic gene transcription. Plant Mol Biol 50:925-47 (2002) doi:10.1023/A:1021258713850
Cler E et al. Recent advances in understanding the structure and function of general transcription factor TFIID. Cell Mol Life Sci 66:2123-34 (2009) doi:10.1007/s00018-009-0009-3
Malik S and Roeder RG. Transcriptional regulation through Mediator-like coactivators in yeast and metazoan cells. Trends Biochem Sci 25:277-283 (2000) doi:10.1016/S0968-0004(00)01596-6
